OptFlux repository model iFF708: Glycolysis / Gluconeogenesis
Organism: an organism that the file does not name
36 reactions.

1. Glucokinase GLK1
   ATP + beta-D-glucose => ADP + beta-D-glucose 6-phosphate  (cytosol)

2. Glucose-6-phosphate isomerase
   alpha-D-glucose 6-phosphate <=> beta-D-glucose 6-phosphate  (cytosol)

3. Glucose-6-phosphate isomerase
   beta-D-glucose 6-phosphate <=> beta-D-fructofuranose 6-phosphate  (cytosol)

4. Phosphofructokinase 2
   ATP + beta-D-fructofuranose 6-phosphate => ADP + beta-D-fructofuranose 1,6-bisphosphate  (cytosol)

5. Fructose-bisphosphate aldolase
   beta-D-fructofuranose 1,6-bisphosphate <=> glycerone phosphate + D-glyceraldehyde 3-phosphate  (cytosol)

6. Triosephosphate isomerase
   glycerone phosphate <=> D-glyceraldehyde 3-phosphate  (cytosol)

7. Glyceraldehyde-3-phosphate dehydrogenase 1
   phosphate + NAD(+) + D-glyceraldehyde 3-phosphate <=> 3-phospho-D-glyceroyl phosphate + NADH  (cytosol)

8. Phosphoglycerate kinase
   ADP + 3-phospho-D-glyceroyl phosphate <=> ATP + 3-phospho-D-glycerate  (cytosol)

9. Phosphoglycerate mutase 1
   3-phospho-D-glycerate <=> 2-phospho-D-glycerate  (cytosol)

10. Enolase-related protein 1/2
   2-phospho-D-glycerate <=> phosphoenolpyruvate  (cytosol)

11. Pyruvate kinase 2, EC 2.7.1.40
   ADP + phosphoenolpyruvate => ATP + pyruvate  (cytosol)

12. Pyruvate kinase 1
   ADP + phosphoenolpyruvate => ATP + pyruvate  (cytosol)

13. Enolase-related protein 1/2
   2-phospho-D-glycerate <=> phosphoenolpyruvate  (cytosol)

14. Enolase 1
   2-phospho-D-glycerate <=> phosphoenolpyruvate  (cytosol)

15. Enolase 2
   2-phospho-D-glycerate <=> phosphoenolpyruvate  (cytosol)

16. Enolase-related protein 1/2
   2-phospho-D-glycerate <=> phosphoenolpyruvate  (cytosol)

17. Phosphoglycerate mutase 3
   3-phospho-D-glycerate <=> 2-phospho-D-glycerate  (cytosol)

18. Phosphoglycerate mutase 2
   3-phospho-D-glycerate <=> 2-phospho-D-glycerate  (cytosol)

19. Phosphoglycerate mutase 1
   3-phospho-D-glyceroyl phosphate <=> 2,3-bisphospho-D-glycerate  (cytosol)

20. Glyceraldehyde-3-phosphate dehydrogenase 2
   phosphate + NAD(+) + D-glyceraldehyde 3-phosphate <=> 3-phospho-D-glyceroyl phosphate + NADH  (cytosol)

21. Glyceraldehyde-3-phosphate dehydrogenase 3
   phosphate + NAD(+) + D-glyceraldehyde 3-phosphate <=> 3-phospho-D-glyceroyl phosphate + NADH  (cytosol)

22. Glucose-6-phosphate isomerase
   alpha-D-glucose 6-phosphate <=> beta-D-fructofuranose 6-phosphate  (cytosol)

23. Phosphofructokinase 1
   ATP + beta-D-fructofuranose 6-phosphate => ADP + beta-D-fructofuranose 1,6-bisphosphate  (cytosol)

24. Glucokinase GLK1
   ATP + alpha-D-glucose => ADP + alpha-D-glucose 6-phosphate  (cytosol)

25. Glucokinase GLK1
   alpha-D-mannose + ATP => ADP + D-mannose 6-phosphate  (cytosol)

26. Hexokinase-1
   ATP + D-fructose => ADP + beta-D-fructofuranose 6-phosphate  (cytosol)

27. Hexokinase-1
   ATP + beta-D-glucose => ADP + alpha-D-glucose 6-phosphate  (cytosol)

28. Hexokinase-1
   ATP + alpha-D-glucose => ADP + alpha-D-glucose 6-phosphate  (cytosol)

29. Hexokinase-1
   alpha-D-mannose + ATP => ADP + D-mannose 6-phosphate  (cytosol)

30. Hexokinase-2
   ATP + D-fructose => ADP + beta-D-fructofuranose 6-phosphate  (cytosol)

31. Hexokinase-2
   alpha-D-mannose + ATP => ADP + D-mannose 6-phosphate  (cytosol)

32. Hexokinase-2
   ATP + alpha-D-glucose => ADP + alpha-D-glucose 6-phosphate  (cytosol)

33. Hexokinase-2
   ATP + beta-D-glucose => ADP + alpha-D-glucose 6-phosphate  (cytosol)

34. Phosphofructokinase 1
   ATP + sedoheptulose 7-phosphate => ADP + sedoheptulose 1,7-bisphosphate  (cytosol)

35. Phosphofructokinase 1
   D-tagatofuranose 6-phosphate + ATP => ADP + D-tagatofuranose 1,6-bisphosphate  (cytosol)

36. Pyruvate dehydrogenase E1 component subunit alpha, mitochondrial
   CoA + NAD(+) + pyruvate => acetyl-CoA + NADH + CO2  (mitochondria)